isopropylmethanesulfonate
Rattus norvegicus, Comparative Toxicogenomics Database, MeSH C002531

Isopropylmethanesulfonate results in decreased lipidation of protein:
- Cd59b (PMID 27931811)

Interactions in context:
- isopropylmethanesulfonate results in increased mutagenesis of and results in decreased activity of PIGA protein (PMID 27931811)

Effects on cell and tissue processes:
- isopropylmethanesulfonate results in decreased GPI anchor biosynthetic process, in Reticulocytes (PMID 27931811)
